# cntn4
Organism: Danio rerio

Ligands in cell-cell communication lists:
aplp1: listed by ConnectomeDB2025; inferred from the human pair; PMID 34958801
aplp2: listed by ConnectomeDB2025; PMID 34958801
appb: listed by ConnectomeDB2025; PMID 31318883, 34958801
ptprga: listed by ConnectomeDB2025; inferred from the human pair; PMID 20133774